Organism: Bifidobacterium breve DSM 20213
Source: RegPrecise 3
Regulator type: Transcription factor
Size: 13 genes in 9 operons
Method: comparative genomics reconstruction; positions are relative to the first gene's start codon

Regulated operons:
Operon pflB-pflA
  Site: GAATGTGAGATAGCTCACTCCC at -113 (score 5.3)
  pflB (BIFBRE_01106): Pyruvate formate-lyase (EC 2.3.1.54)
  pflA (BIFBRE_01107): Pyruvate formate-lyase activating enzyme (EC 1.97.1.4)
Operon BIFBRE_01254
  Site: AACCGTGACGATACTCACATGA at -208 (score 4.6)
  BIFBRE_01254: Major facilitator superfamily, general substrate transporter
Operon nox
  Site: AAACGTGACCTTCCTCACAGCT at -66 (score 4.7)
  nox (BIFBRE_00121): Uncharacterized NAD(FAD)-dependent dehydrogenase
Operon aldB
  Sites: ACACGTGTCATAAATCACGCAC at -76 (score 4.3); GATTGTGACGTACAGCACTGGG at -38 (score 4.7)
  aldB (BIFBRE_00271): Alpha-acetolactate decarboxylase (EC 4.1.1.5)
Operon nrdH-nrdI-nrdE
  Site: AAATGTGAACAATGCCACATAT at -162 (score 5.2)
  nrdH (BIFBRE_00660): Glutaredoxin-like protein NrdH, required for reduction of Ribonucleotide reductase class Ib
  nrdI (BIFBRE_00659): Ribonucleotide reduction protein NrdI
  nrdE (BIFBRE_00658): Ribonucleotide reductase of class Ib (aerobic), alpha subunit (EC 1.17.4.1)
Operon ilvC2
  Site: AATAGTGACCTAGCTCACGTTG at -171 (score 5.5)
  ilvC2 (BIFBRE_01899): Ketol-acid reductoisomerase (EC 1.1.1.86)
Operon ldh
  Site: TAACGTGACGAAAATCACATAA at -183 (score 5.8)
  ldh (BIFBRE_01807): L-lactate dehydrogenase (EC 1.1.1.27)
Operon adh
  Site: TATTGTGATGCAGGTCACAGGC at -126 (score 5.6)
  adh (BIFBRE_00269): Alcohol dehydrogenase (EC 1.1.1.1); Acetaldehyde dehydrogenase (EC 1.2.1.10)
Operon ispD-pcp
  Site: AGCTGTGAGGCAGGTCACGAAC at -50 (score 4.8)
  ispD (BIFBRE_00201): 2-C-methyl-D-erythritol 4-phosphate cytidylyltransferase (EC 2.7.7.60)
  pcp (BIFBRE_00202): Pyrrolidone-carboxylate peptidase (EC 3.4.19.3)

Regulon: Crp regulon
Biological process: Tricarboxylic acid cycle; Energy metabolism
Regulator family: CRP
Regulator locus tag: BIFBRE_00709
Regulog: Crp - Bifidobacteriaceae
